Possible Homo sapiens genes, matched automatically to the figure's text: PEX5, PEX13, PEX16, EHHADH, PEX3, PEX14, MTOR

Caption: Pexophagy-related peroxisomal proteins. (A) PEX5 ubiquitination is a critical signal that promotes the initiation of pexophagy. This post-translational modification is triggered by various physiological conditions, including dysfunction of the AAA complex, amino acid starvation, and stimulation by ROS. (B) Under starvation conditions, PEX14 directly interacts with LC3, thereby promoting the initiation of pexophagy. Additionally, PEX14 serves as a molecular bridge linking Optineurin (OPTN) to the pexophagy pathway. (C) The expression levels of peroxisomal proteins significantly affect the pexophagy process. The loss of PEX13, PEX16, catalase, EHHADH, or the AAA complex leads to enhanced pexophagy. While this regulation is partially linked to ROS production and PEX5 ubiquitination, the precise mechanisms underlying these effects remain to be fully elucidated. Conversely, the overexpression of PEX3 has been shown to promote pexophagy through the ubiquitination of an unidentified protein. (D) PMP70, ubiquitinated by E3 ligases such as PEX2 and MARCH5, recruits pexophagy receptors, which facilitate pexophagy under diverse cellular conditions
Paper: Pexophagy and Oxidative Stress: Focus on Peroxisomal Proteins and Reactive Oxygen Species (ROS) Signaling Pathways. Xiaofan Wei, et al. Antioxidants (Basel). 2025 Feb;14(2). PMC11851658, F1
Pathway figure: Pexophagy-related peroxisomal proteins
